Curated chemical-gene interactions, Comparative Toxicogenomics Database
Organism: Homo sapiens

The compound results in decreased activity of protein:
- CYP1A1 (PMID 39580082)

Compound: BRD73954 (MeSH C582932)
